Kinetic measurements of one enzymatic reaction
Salinispora tropica: adenosyl-chloride synthase (EC 2.5.1.94), salL (A4X3Q0). Source: Discovery and characterization of a marine bacterial SAM-dependent chlorinase (PMID 18059261).
  - forward direction
  - reverse direction

Reaction: I- + S-Adenosyl-L-methionine <-> L-Methionine + 5'-Iodo-5'-deoxyadenosine (SABIO-RK)